2-(all-trans-polyprenyl)phenol 6-hydroxylase (prephenate)
Rhea reaction RHEA:81671

Enzyme classification: EC 1.97.1.15, 2-(all-trans-polyprenyl)phenol 6-hydroxylase (prephenate)
Equation: a 2-(all-trans-polyprenyl)phenol + prephenate + A + H(+) = a 3-(all-trans-polyprenyl)benzene-1,2-diol + 3-phenylpyruvate + AH2 + CO2
Left side:
- a 2-(all-trans-polyprenyl)phenol: POLYMER:9516; formula C6H6O(C5H8)n, charge (0)(0)n; polymer of CHEBI:1269
- prephenate [(1s,4s)-prephenate(2−)]: CHEBI:29934; formula C10H8O6, charge -2; SMILES O=C([O-])C(=O)C[C@]1(C(=O)[O-])C=C[C@@H](O)C=C1
- A [hydrogen acceptor]: CHEBI:13193; formula R, charge 0; SMILES *
- H(+) [hydron]: CHEBI:15378; formula H, charge 1; SMILES [H+]
Right side:
- a 3-(all-trans-polyprenyl)benzene-1,2-diol: POLYMER:9550; formula C6H6O2(C5H8)n, charge (0)(0)n; polymer of CHEBI:62729
- 3-phenylpyruvate [keto-phenylpyruvate]: CHEBI:18005; formula C9H7O3, charge -1; SMILES O=C([O-])C(=O)Cc1ccccc1
- AH2 [hydrogen donor]: CHEBI:17499; formula H2R, charge 0; SMILES [H]*[H]
- CO2 [carbon dioxide]: CHEBI:16526; formula CO2, charge 0; SMILES O=C=O
Status: approved, chemically balanced.
Cross-references: EcoCyc RXN-24918; MetaCyc RXN-24918
General form of 1 reaction(s):
- 2-all-trans-octaprenylphenol + prephenate + A + H(+) = 3-(all-trans-octaprenyl)benzene-1,2-diol + 3-phenylpyruvate + AH2 + CO2 (RHEA:81675)

Enzymes curated in Swiss-Prot (2 proteins, 1 organisms):
- Escherichia coli (strain K12): ubiV, Ubiquinone biosynthesis hydroxylase UbiV (P45475; physiological direction left-to-right; experimental; PMID:38507448); ubiU, Ubiquinone biosynthesis hydroxylase UbiU (P45527; physiological direction left-to-right; experimental; PMID:38507448)

Literature: PMID:38507448, PMID:31289180
